Reaction: O2 + m-Fluorobenzyl alcohol <-> H2O2 + m-Fluorobenzaldehyde (SABIO-RK)
MetaNetX Reaction: MNXR129587

Pleurotus eryngii: aryl-alcohol oxidase (EC 1.1.3.7).
  - O2 + m-Fluorobenzyl alcohol => m-Fluorobenzaldehyde + H2O2; rate law Michaelis-Menten; recombinant; pH 6, 24 °C; kcat/Km(m-Fluorobenzyl alcohol) 1.3e+04 ± 1000 M^-1 s^-1, Km(m-Fluorobenzyl alcohol) 0.000554 ± 3e-05 M, concentration(m-Fluorobenzyl alcohol) 0 to 0.008 M, kcat 6 ± 1 s^-1
Also curated for: Pleurotus eryngii EC 1.1.3.7 aryl-alcohol oxidase (PMID 15813702).